Text mining of the figure suggests these Homo sapiens genes: KRR1, REG3A, TNFRSF1A, TNF, RIPK3, TNFAIP3, FADD, NFKB1, IKBKG

Caption: Model of TNF receptor signaling regulation of cell fate. Upon the binding of TNF to its receptor TNFR1, RIP1 is recruited to TNFR1 and is subsequently ubiquitinated. The polyubiquitinated RIP1, in turn, binds to NEMO, the regulatory subunit of NF-kB, to promote NF-κB activation, which leads to the induction of pro-survival genes to counter the death signals. Cell survival is a result of this pathway. The polyubiquitinated RIP1 can also migrate to the cytoplasm, where RIP1 is de-ubiquitinated by A20, the de-ubiquitylating enzyme. RIP1 and RIP3 can then form a pro-necrotic complex followed by phosphorylation on both kinases and induction of necroptosis. In circumstances in which caspase-8 is activated, RIP1 and RIP3 can be cleaved by caspase-8, and the pro-necrotic complex is blunted, which stimulates the cell to undergo apoptosis
Paper: Programmed cell death and its role in inflammation. Yong Yang, et al. Mil Med Res. 2015;2:12. PMC4455968, F1
Pathway figure: Model of TNF receptor signaling regulation of cell fate
